EC 5.2.1.5: linoleate isomerase (BRENDA) (part 2 of 2)
Reaction: 9-cis,12-cis-octadecadienoate = 9-cis,11-trans-octadecadienoate

Protein in Limosilactobacillus reuteri ATCC 55739: studied in [Macouzet 2010b]
Substrates and products in Limosilactobacillus reuteri ATCC 55739: 9-cis,12-cis-linoleic acid -> 9-cis,11-trans-linoleic acid (the enzyme shows high specificity for the production of the cis-9, trans-11 conjugated linoleic acid isomer) [Macouzet 2010b]

Protein in Lactiplantibacillus plantarum ATCC 8014: F0V4E8 [Gorissen 2011]
Substrates and products in Lactiplantibacillus plantarum ATCC 8014: 9-cis,12-cis-linoleic acid -> 9-cis,11-trans-linoleic acid [Gorissen 2011]

Protein in Latilactobacillus curvatus LMG 13553: F0V5Y1 [Gorissen 2011]
Substrates and products in Latilactobacillus curvatus LMG 13553: 9-cis,12-cis-linoleic acid -> 9-cis,11-trans-linoleic acid [Gorissen 2011]

Protein in Latilactobacillus sakei LMG 13558: F0V4F4 [Gorissen 2011]
Substrates and products in Latilactobacillus sakei LMG 13558: 9-cis,12-cis-linoleic acid -> 9-cis,11-trans-linoleic acid [Gorissen 2011]

Protein in Butyrivibrio fibrisolvens TH1: TH1 [Fukuda 2005]

Protein in Cutibacterium acnes ATCC 6919: studied in [He 2015]

Protein in Fusarium graminearum ATCC MYA-4620: i.e. Gibberella zeae [Zhang 2017b]

References:
[Fukuda 2005] Fukuda, S.; Furuya, H.; Suzuki, Y.; Asanuma, N.; Hino, T. A new strain of Butyrivibrio fibrisolvens that has high ability to isomerize linoleic acid to conjugated linoleic acid (2005), J. Gen. Appl. Microbiol., 51, 105-113.
[Macouzet 2010b] Macouzet, M.; Lee, B.H.; Robert, N. Genetic and structural comparison of linoleate isomerases from selected food-grade bacteria (2010), J. Appl. Microbiol., 109, 2128-2134.
[Gorissen 2011] Gorissen, L.; Weckx, S.; Vlaeminck, B.; Raes, K.; De Vuyst, L.; De Smet, S.; Leroy, F. Linoleate isomerase activity occurs in lactic acid bacteria strains and is affected by pH and temperature (2011), J. Appl. Microbiol., 111, 593-606.
[He 2015] He, X.; Shang, J.; Li, F.; Liu, H. Yeast cell surface display of linoleic acid isomerase from Propionibacterium acnes and its application for the production of trans-10, cis-12 conjugated linoleic acid (2015), Biotechnol. Appl. Biochem., 62, 1-8 .
[Zhang 2017b] Zhang, Y.; Wei, Z.; Liu, C.; Chen, Q.; Xu, B.; Guo, Z.; Cao, Y.; Wang, Y.; Han, Y.; Chen, C.; Feng, X.; Qiao, Y.; Zong, L.; Zheng, T.; Deng, M.; Jiang, Q.; Li, W.; Zheng, Y.; Wei, Y.; Qi, P. Linoleic acid isomerase gene FgLAI12 affects sensitivity to salicylic acid, mycelial growth and virulence of Fusarium graminearum (2017), Sci. Rep., 7, 46129 .